2'-acetylacteoside
Rattus norvegicus, Comparative Toxicogenomics Database, MeSH C111522

Effects on cell and tissue processes:
- 2'-acetylacteoside results in increased negative regulation of cell population proliferation, in Aorta, Myocytes, Smooth Muscle, Cell Line (PMID 11509971)
